L-lysine biosynthesis via DAP pathway in Bacillus pumilus (strain SAFR-032)

Class: Amino-acid biosynthesis

Sub-pathway: (S)-tetrahydrodipicolinate from L-aspartate
Step 4 of 4: 4-hydroxy-tetrahydrodipicolinate reductase, gene dapB (BPUM_1980), UniProt A8FEI3, EC 1.17.1.8
  (S)-2,3,4,5-tetrahydrodipicolinate + NAD(+) + H2O = (2S,4S)-4-hydroxy-2,3,4,5-tetrahydrodipicolinate + NADH + H(+) [RHEA:35323]
  (S)-2,3,4,5-tetrahydrodipicolinate + NADP(+) + H2O = (2S,4S)-4-hydroxy-2,3,4,5-tetrahydrodipicolinate + NADPH + H(+) [RHEA:35331]
  Location: Cytoplasm
  Evidence for the pathway: by sequence model

Sub-pathway: LL-2,6-diaminopimelate from (S)-tetrahydrodipicolinate (acetylase route)
Step 1 of 3: 2,3,4,5-tetrahydropyridine-2,6-dicarboxylate N-acetyltransferase, gene dapH (BPUM_1315), UniProt A8FCN1, EC 2.3.1.89
  (S)-2,3,4,5-tetrahydrodipicolinate + acetyl-CoA + H2O = L-2-acetamido-6-oxoheptanedioate + CoA [RHEA:13085]
  Evidence for the pathway: by sequence model
Step 3 of 3: N-acetyldiaminopimelate deacetylase, gene BPUM_1316, UniProt A8FCN2, EC 3.5.1.47
  N-acetyl-(2S,6S)-2,6-diaminopimelate + H2O = (2S,6S)-2,6-diaminopimelate + acetate [RHEA:20405]
  Function: Catalyzes the conversion of N-acetyl-diaminopimelate to diaminopimelate and acetate.
  Evidence for the pathway: by sequence model

Sub-pathway: DL-2,6-diaminopimelate from LL-2,6-diaminopimelate
Step 1 of 1: Diaminopimelate epimerase, gene dapF (BPUM_2877), UniProt A8FH15, EC 5.1.1.7
  (2S,6S)-2,6-diaminopimelate = meso-2,6-diaminopimelate [RHEA:15393]
  Location: Cytoplasm
  Evidence for the pathway: by sequence model
